Vcp, valosin-containing protein (Rattus norvegicus)
===================================================

Lipid-related gene in the LIPID MAPS Proteome Database (LMP012876). Gene ID 116643. UniProt P46462.

Map Location: 5q22
EC Number: 3.6.4.6
Summary: ATP binding protein involved in vesicle transport and fusion; important for proper functioning of the endoplasmic reticulum [RGD, Feb 2006]
Catalytic Activity: ATP + H(2)O = ADP + phosphate.
Function: Necessary for the fragmentation of Golgi stacks during mitosis and for their reassembly after mitosis. Involved in the formation of the transitional endoplasmic reticulum (tER). The transfer of membranes from the endoplasmic reticulum to the Golgi apparatus occurs via 50-70 nm transition vesicles which derive from part-rough, part-smooth transitional elements of the endoplasmic reticulum (tER). Vesicle budding from the tER is an ATP-dependent process. The ternary complex containing UFD1L, VCP and NPLOC4 binds ubiquitinated proteins and is necessary for the export of misfolded proteins from the ER to the cytoplasm, where they are degraded by the proteasome. The NPLOC4-UFD1L-VCP complex regulates spindle disassembly at the end of mitosis and is necessary for the formation of a closed nuclear envelope. Regulates E3 ubiquitin-protein ligase activity of RNF19A. Also involved in DNA damage response: recruited to double-strand breaks (DSBs) sites in a RNF8- and RNF168-dependent manner and promotes the recruitment of TP53BP1 at DNA damage sites. Recruited to stalled replication forks by SPRTN: may act by mediating extraction of DNA polymerase eta (POLH) to prevent excessive translesion DNA synthesis and limit the incidence of mutations induced by DNA damage. Component of the VCP/p97-AMFR/gp78 complex that participates in the final step of the sterol-mediated ubiquitination and endoplasmic reticulum-associated degradation (ERAD) of HMGCR. {ECO:0000250 UniProtKB:P55072, ECO:0000269 PubMed:10930451, ECO:0000269 PubMed:12411482}.
Ptm: ISGylated
Ptm: Methylation at Lys-315 catalyzed by VCPKMT is increased in the presence of ASPSCR1. Lys-315 methylation may decrease ATPase activity (By similarity)
Ptm: Phosphorylated by tyrosine kinases in response to T-cell antigen receptor activation. Phosphorylated in mitotic cells
Similarity: Belongs to the AAA ATPase family
Subcellular Location: Cytoplasm, cytosol . Nucleus . Endoplasmic reticulum . Note=Recruited to the cytoplasmic surface of the endoplasmic reticulum via interaction with AMFR/gp78. Following DNA double-strand breaks, recruited to the sites of damage. Recruited to stalled replication forks via interaction with SPRTN (By similarity)
Subunit: Homohexamer. Forms a ring-shaped particle of 12.5 nm diameter, that displays 6-fold radial symmetry. Interacts with NSFL1C-like protein p37; the complex has membrane fusion activity and is required for Golgi and endoplasmic reticulum biogenesis. Interacts with RHBDD1 (via C-terminal domain). Interacts with VIMP/SELS and SYVN1, as well as with DERL1, DERL2 and DERL3; which probably transfer misfolded proteins from the ER to VCP. Interacts with SVIP. Component of a complex required to couple retrotranslocation, ubiquitination and deglycosylation composed of NGLY1, SAKS1, AMFR, VCP and RAD23B. Directly interacts with UBXD2 and RNF19A. Interacts with CASR. Interacts with UBXN6, UBE4B and YOD1. Interacts with clathrin. Interacts with RNF103. Interacts with TRIM13 and TRIM21. Component of a VCP/p97-AMFR/gp78 complex that participates in the final step of the endoplasmic reticulum- associated degradation (ERAD) of HMGCR. Interacts directly with AMFR/gp78 (via its VIM). Interacts with SPRTN; leading to recruitment to stalled replication forks. Part of a ternary complex containing STX5A, NSFL1C and VCP. NSFL1C forms a homotrimer that binds to one end of a VCP homohexamer. The complex binds to membranes enriched in phosphatidylethanolamine-containing lipids and promotes Golgi membrane fusion. Binds to a heterodimer of NPLOC4 and UFD1L, binding to this heterodimer inhibits Golgi- membrane fusion. Interaction with VCIP135 leads to dissociation of the complex via ATP hydrolysis by VCP. Part of a ternary complex containing NPLOC4, UFD1L and VCP. Part of a complex which includes CANX, DERL1, DERL2, DDOST/OST48, RPN1, RPN2, SELK, STT3A, VCP AND VIMP. Interacts with KIAA0196. Interacts with UBOX5. {ECO:0000250 UniProtKB:P55072, ECO:0000250 UniProtKB:Q01853, ECO:0000269 PubMed:10811609, ECO:0000269 PubMed:12411482, ECO:0000269 PubMed:12473691, ECO:0000269 PubMed:9506515}.
KEGG pathways: HRD1/SEL1 ERAD complex; Legionellosis; p97-Ufd1-Npl4 complex; Protein processing in endoplasmic reticulum
Reactome pathways: Cellular responses to stress; Cellular response to heat stress; Disease; Hedgehog ligand biogenesis; Hh ligand biogenesis disease; HSF1 activation; Processing-defective Hh variants abrogate ligand secretion; Signaling by Hedgehog; Signal Transduction
GO function: ADP binding (IMP); ATPase activity (IDA); ATP binding (IDA); deubiquitinase activator activity (IEA); identical protein binding (IDA); lipid binding (IEA); poly(A) RNA binding (IEA); protein complex binding (IPI); receptor binding (IDA)
GO process: activation of cysteine-type endopeptidase activity involved in apoptotic process (IEA); aggresome assembly (IEA); ATP catabolic process (IDA); cellular response to DNA damage stimulus (ISS); double-strand break repair (ISS); ER-associated ubiquitin-dependent protein catabolic process (ISS); ER to Golgi vesicle-mediated transport (IMP); positive regulation of Lys63-specific deubiquitinase activity (IEA); positive regulation of proteasomal ubiquitin-dependent protein catabolic process (IMP); positive regulation of protein complex assembly (IEA); positive regulation of protein K63-linked deubiquitination (IEA); protein hexamerization (IDA); protein homooligomerization (IDA); protein N-linked glycosylation via asparagine (ISS); protein ubiquitination (ISS); retrograde protein transport, ER to cytosol (IEA); translesion synthesis (ISS)
GO component: cytosol (IDA); endoplasmic reticulum (IDA); extracellular vesicular exosome (IEA); Hrd1p ubiquitin ligase complex (IEA); intracellular membrane-bounded organelle (IDA); lipid particle (IEA); nucleus (IEA); perinuclear region of cytoplasm (IEA); proteasome complex (IEA); site of double-strand break (ISS)
Domains: AAA+ ATPase domain; AAA_ATPase_CDC48; ATPase, AAA-type, conserved site; ATPase, AAA-type, core; Aspartate decarboxylase-like domain; CDC48 domain 2-like; CDC4_N-term_subdom; Cdc48_dom2; P-loop containing nucleoside triphosphate hydrolase; Vps4_C